Organism: Pseudomonas aeruginosa PAO1
Location: Cytoplasmic Membrane
General function: bacterial-type flagellum-dependent cell motility, bacterial-type flagellum-dependent swarming motility, transport
Specific function: protein transporter activity

Gene Ontology:
Component: membrane
Function: protein transporter activity
Process: bacterial-type flagellum-dependent cell motility; bacterial-type flagellum-dependent swarming motility; transport

Protein: MotC MotA (motC, PA1460); also called motA